LINC01312 (Homo sapiens): relations recorded in Comparative Toxicogenomics Database

LINC01312 is affected by (+)-catechin [PMID 24763279]; benzo[a]pyrene [PMID 27901495]; valproic acid [PMID 29154799].